Protein: Syn1 (synapsin I)
Species: Mus musculus
Database: PhosphoSitePlus regulatory sites
Protein type: Vesicle
UniProt: O88935

Modified sites with a known effect (5):
- S9 phosphorylation: NYLRRRLsDSNFMAN | domain Synapsin_N | function: molecular association, regulation | process: neural plasticity; signaling pathway regulation | protein binding: ACTB (disrupted) | note: intersynaptic vesicular trafficking; plays an important role in the developming visual cortex  in mice | PMID 28698220; 31242289
- Y301 phosphorylation: VVALTKTyATAEPFI | domain Synapsin_C | process: exocytosis, altered | PMID 20530578
- S551 phosphorylation: PAARPPAsPSPQRQA | process: cytoskeletal reorganization; signaling pathway regulation | note: protects against ischemic injury and cell death; OGD induces morphological damage of neurites in cortical neurons; multiple signaling pathways converge onto SynI and regulated by phosphorylation, hippocampal-dependent learning de?cits | PMID 25463523; 30016727
- S553 phosphorylation: ARPPASPsPQRQAGA | process: cytoskeletal reorganization; signaling pathway regulation | note: protects against ischemic injury and cell death; OGD induces morphological damage of neurites in cortical neurons; multiple signaling pathways converge onto SynI and regulated by phosphorylation, hippocampal-dependent learning de?cits | PMID 25463523; 30016727
- S605 phosphorylation: AGPTRQAsQAGPGPR | process: neural plasticity; signaling pathway regulation | PMID 31242289; 36207442
